Pathway: protoporphyrin-IX biosynthesis
Organism: Paraburkholderia phytofirmans (strain DSM 17436 / LMG 22146 / PsJN) (Burkholderia phytofirmans)

Class: Porphyrin-containing compound metabolism

Sub-pathway: 5-aminolevulinate from L-glutamyl-tRNA(Glu)
Step 1 of 2: Glutamyl-tRNA reductase, gene hemA (Bphyt_3521), UniProt B2SZ26, EC 1.2.1.70
  (S)-4-amino-5-oxopentanoate + tRNA(Glu) + NADP(+) = L-glutamyl-tRNA(Glu) + NADPH + H(+) [RHEA:12344]
  Function: Catalyzes the NADPH-dependent reduction of glutamyl-tRNA(Glu) to glutamate 1-semialdehyde (GSA).
  Evidence for the pathway: by sequence model
Step 2 of 2: Glutamate-1-semialdehyde 2,1-aminomutase, gene hemL (Bphyt_3098), UniProt B2T6C2, EC 5.4.3.8
  (S)-4-amino-5-oxopentanoate = 5-aminolevulinate [RHEA:14265]
  Cofactors: pyridoxal 5'-phosphate
  Location: Cytoplasm
  Evidence for the pathway: by sequence model

Sub-pathway: coproporphyrinogen-III from 5-aminolevulinate
Step 2 of 4: Porphobilinogen deaminase, gene hemC (Bphyt_1069), UniProt B2T1D1, EC 2.5.1.61
  4 porphobilinogen + H2O = hydroxymethylbilane + 4 NH4(+) [RHEA:13185]
  Cofactors: dipyrromethane
  Function: Tetrapolymerization of the monopyrrole PBG into the hydroxymethylbilane pre-uroporphyrinogen in several discrete steps.
  Evidence for the pathway: by sequence model
Step 4 of 4: Uroporphyrinogen decarboxylase, gene hemE (Bphyt_3890), UniProt B2T7J6, EC 4.1.1.37
  uroporphyrinogen III + 4 H(+) = coproporphyrinogen III + 4 CO2 [RHEA:19865]
  Location: Cytoplasm
  Function: Catalyzes the decarboxylation of four acetate groups of uroporphyrinogen-III to yield coproporphyrinogen-III.
  Evidence for the pathway: by sequence model

Sub-pathway: protoporphyrinogen-IX from coproporphyrinogen-III (O2 route)
Step 1 of 1: Oxygen-dependent coproporphyrinogen-III oxidase, gene hemF (Bphyt_1299), UniProt B2T2A3, EC 1.3.3.3
  coproporphyrinogen III + O2 + 2 H(+) = protoporphyrinogen IX + 2 CO2 + 2 H2O [RHEA:18257]
  Cofactors: a divalent metal cation
  Location: Cytoplasm
  Evidence for the pathway: by sequence model
